PR 39
Danio rerio, Comparative Toxicogenomics Database, MeSH C072212

Effects on cell and tissue processes:
- PR 39 results in increased negative regulation of leukocyte proliferation, in Neutrophils (PMID 29902668)
